INS (Homo sapiens): relations recorded in Comparative Toxicogenomics Database (part 3 of 4)
This database curates links between chemicals and genes. Its gene-to-gene pairs are inferred by rule, often only because both genes are linked to the same chemical, so the cited papers may not show a direct effect.

INS controls expression of MCTP1 [PMID 28628672]; MDGA1 [PMID 28628672]; MDM1 [PMID 28628672]; MDN1 [PMID 28628672]; MDP1 [PMID 28628672]; ME1 [PMID 28628672]; MEA1 [PMID 28628672]; MEAF6 [PMID 28628672]; MECR [PMID 28628672]; MED12 [PMID 28628672]; MED14OS [PMID 28628672]; MED18 [PMID 28628672]; MED20 [PMID 28628672]; MED26 [PMID 28628672]; MED4 [PMID 28628672]; MED7 [PMID 28628672]; MEF2C [PMID 28628672]; MEGF6 [PMID 28628672]; MEI1 [PMID 28628672]; MEIS1 [PMID 28628672]; MEIS3 [PMID 28628672]; METRNL [PMID 28628672]; METTL21A [PMID 28628672]; METTL23 [PMID 28628672]; MFAP4 [PMID 28628672].
INS controls expression of MFF [PMID 28628672]; MFGE8 [PMID 28628672]; MFN2; MFSD13A [PMID 28628672]; MGARP [PMID 28628672]; MGAT1 [PMID 28628672]; MGAT2 [PMID 28628672]; MGP [PMID 28628672]; MGRN1 [PMID 28628672]; MGST2 [PMID 28628672]; MIA2 [PMID 28628672]; MICAL1 [PMID 28628672]; MICALL2 [PMID 28628672]; MICU3 [PMID 28628672]; MIEN1 [PMID 28628672]; MIER1 [PMID 28628672]; MIF [PMID 20699433]; MIF4GD [PMID 28628672]; MINDY3 [PMID 28628672]; MIPEP [PMID 28628672]; MIR191 [PMID 33743404]; MIR1915HG [PMID 28628672]; MIS12 [PMID 28628672]; MIX23 [PMID 28628672]; MKRN1 [PMID 28628672].
INS controls expression of MLEC [PMID 28628672]; MLF1 [PMID 28628672]; MLF2 [PMID 28628672]; MLKL [PMID 28628672]; MLLT10 [PMID 28628672]; MLXIP [PMID 28628672]; MLXIPL [PMID 28628672]; MMD [PMID 28628672]; MMGT1 [PMID 28628672]; MMP11 [PMID 28628672]; MMP19 [PMID 28628672]; MOB3A [PMID 28628672]; MOB3B [PMID 28628672]; MOGAT1 [PMID 28628672]; MOGS [PMID 28628672]; MOK [PMID 28628672]; MORC2 [PMID 28628672]; MORC2-AS1 [PMID 28628672]; MORN1 [PMID 28628672]; MOSMO [PMID 28628672]; MOSPD1 [PMID 28628672]; MOSPD3 [PMID 28628672]; MPDZ [PMID 28628672]; MPIG6B [PMID 28628672]; MPPE1 [PMID 28628672].
INS controls expression of MPZL1 [PMID 28628672]; MRAP [PMID 28628672]; MRFAP1 [PMID 28628672]; MROH1 [PMID 28628672]; MRPL19 [PMID 28628672]; MRPL22 [PMID 28628672]; MRPL27 [PMID 28628672]; MRPL33 [PMID 28628672]; MRPL34 [PMID 28628672]; MRPL42P5 [PMID 28628672]; MRPL48 [PMID 28628672]; MRPL51 [PMID 28628672]; MRPL52 [PMID 28628672]; MRPS11 [PMID 28628672]; MRPS14 [PMID 28628672]; MRPS17 [PMID 28628672]; MRPS18B [PMID 28628672]; MRPS22 [PMID 28628672]; MRPS28 [PMID 28628672]; MRPS5 [PMID 28628672]; MRPS6 [PMID 28628672]; MSANTD4 [PMID 28628672]; MSH3 [PMID 28628672]; MSRB2 [PMID 28628672]; MSTO1 [PMID 28628672].
INS controls expression of MT-ATP6; MT2A [PMID 28628672]; MTA2 [PMID 28628672]; MTARC2 [PMID 28628672]; MTG2 [PMID 28628672]; MTHFD1L [PMID 28628672]; MTMR12 [PMID 28628672]; MTMR9LP [PMID 28628672]; MTREX [PMID 28628672]; MTSS2 [PMID 28628672]; MTURN [PMID 28628672]; MUL1 [PMID 28628672]; MXD4 [PMID 28628672]; MXRA5 [PMID 28628672]; MXRA7 [PMID 28628672]; MXRA8 [PMID 28628672]; MYBL1 [PMID 28628672]; MYBL2 [PMID 28628672]; MYCBP2 [PMID 28628672]; MYL5 [PMID 28628672]; MYO19 [PMID 28628672]; MYO1C [PMID 28628672]; MYO1D [PMID 28628672]; MYO5A [PMID 28628672]; MYO9A [PMID 28628672].
INS controls expression of MYOF [PMID 28628672]; MYPN [PMID 28628672]; NAA30 [PMID 28628672]; NAA40 [PMID 28628672]; NAB1 [PMID 28628672]; NABP1 [PMID 28628672]; NACC2 [PMID 28628672]; NAMPT [PMID 20699433]; NANOS1 [PMID 28628672]; NAP1L1 [PMID 28628672]; NAP1L3 [PMID 28628672]; NAP1L4 [PMID 28628672]; NAP1L5 [PMID 28628672]; NAPG [PMID 28628672]; NAT9 [PMID 28628672]; NAV1 [PMID 28628672]; NAV2 [PMID 28628672]; NBPF10 [PMID 28628672]; NBPF11 [PMID 28628672]; NBPF14 [PMID 28628672]; NBPF3 [PMID 28628672]; NCEH1 [PMID 28628672]; NCOA3 [PMID 28628672]; NCOA6 [PMID 28628672]; NCOR1 [PMID 28628672].
INS controls expression of NCOR2 [PMID 28628672]; NCSTN [PMID 28628672]; NDC80 [PMID 28628672]; NDFIP1 [PMID 28628672]; NDN [PMID 28628672]; NDRG1 [PMID 28628672]; NDRG4 [PMID 28628672]; NDUFA3 [PMID 28628672]; NDUFAF8 [PMID 28628672]; NDUFB1 [PMID 28628672]; NDUFB2 [PMID 28628672]; NDUFB9 [PMID 28628672]; NDUFC2 [PMID 28628672]; NDUFS1 [PMID 28628672]; NDUFS6 [PMID 28628672]; NEDD8 [PMID 28628672]; NEK9 [PMID 28628672]; NELFA [PMID 28628672]; NES [PMID 19388005]; NET1 [PMID 28628672]; NETO2 [PMID 28628672]; NEU1 [PMID 28628672]; NEURL1B [PMID 28628672]; NFAT5 [PMID 28628672]; NFE2L1 [PMID 28628672].
INS controls expression of NFE2L2 [PMID 33476690]; NFIA [PMID 28628672]; NFKB1 [PMID 32613381]; NFKBIA [PMID 28628672, 33476690]; NFKBIB [PMID 28628672]; NFS1 [PMID 28628672]; NFYB [PMID 28628672]; NGFR [PMID 28628672]; NGRN [PMID 28628672]; NHLRC3 [PMID 28628672]; NIBAN1 [PMID 28628672]; NICN1 [PMID 28628672]; NICOL1 [PMID 28628672]; NIN [PMID 28628672]; NINL [PMID 28628672]; NISCH [PMID 28628672]; NKD2 [PMID 28628672]; NKTR [PMID 28628672]; NLE1 [PMID 28628672]; NLRC5 [PMID 26806094]; NMB [PMID 28628672]; NME3 [PMID 28628672]; NMRAL2P [PMID 28628672]; NMT1 [PMID 28628672]; NOC2L [PMID 28628672].
INS controls expression of NOC3L [PMID 28628672]; NOL11 [PMID 28628672]; NOL6 [PMID 28628672]; NOL8 [PMID 28628672]; NOMO1 [PMID 28628672]; NONO [PMID 28628672]; NOP2 [PMID 28628672]; NOP56P2 [PMID 28628672]; NOS2 [PMID 26364587]; NOTCH2 [PMID 28628672]; NOTCH2NLA [PMID 28628672]; NOXA1 [PMID 28628672]; NPC1 [PMID 28628672]; NPEPPS [PMID 28628672]; NPFF [PMID 28628672]; NPHS2 [PMID 28628672]; NPIPA1 [PMID 28628672]; NPIPB15 [PMID 28628672]; NPIPB1P [PMID 28628672]; NPIPB3 [PMID 28628672]; NPIPB5 [PMID 28628672]; NPIPB7 [PMID 28628672]; NPM1P8 [PMID 28628672]; NPR2 [PMID 28628672]; NPTN [PMID 28628672].
INS controls expression of NPY4R [PMID 28628672]; NR1H3 [PMID 25932594]; NRBP2 [PMID 28628672]; NRCAM [PMID 28628672]; NRN1 [PMID 28628672]; NRP1 [PMID 28628672]; NRP2 [PMID 28628672]; NRSN2 [PMID 28628672]; NSD3 [PMID 28628672]; NSMCE1 [PMID 28628672]; NSUN5 [PMID 28628672]; NSUN5P1 [PMID 28628672]; NTHL1 [PMID 28628672]; NTN1 [PMID 28628672]; NTRK2 [PMID 28628672]; NUDCD2 [PMID 28628672]; NUDT1 [PMID 28628672]; NUDT14 [PMID 28628672]; NUDT16 [PMID 28628672]; NUDT19 [PMID 28628672]; NUDT3 [PMID 28628672]; NUDT4 [PMID 28628672]; NUDT6 [PMID 28628672]; NUP155 [PMID 28628672]; NUP37 [PMID 28628672].
INS controls expression of NUP43 [PMID 28628672]; NUP50 [PMID 28628672]; NUP98 [PMID 28628672]; NXF1 [PMID 28628672]; OBI1 [PMID 28628672]; OBSL1 [PMID 28628672]; OCIAD2 [PMID 28628672]; ODF2 [PMID 28628672]; OGA [PMID 28628672]; OGG1 [PMID 28628672]; OGN [PMID 28628672]; OIP5 [PMID 28628672]; OIP5-AS1 [PMID 28628672]; OLFML1 [PMID 28628672]; OLFML2A [PMID 28628672]; OLFML3 [PMID 28628672]; OMD [PMID 28628672]; OR10J5 [PMID 28628672]; OR7E13P [PMID 28628672]; OR7E91P [PMID 28628672]; OR8B8 [PMID 28628672]; ORAI1 [PMID 28628672]; ORC2 [PMID 28628672]; ORC6 [PMID 28628672]; ORM1 [PMID 28628672].
INS controls expression of ORMDL1 [PMID 28628672]; ORMDL3 [PMID 28628672]; OS9 [PMID 28628672]; OSBPL3 [PMID 28628672]; OSBPL6 [PMID 28628672]; OSBPL8 [PMID 28628672]; OSER1 [PMID 28628672]; OSGEP [PMID 28628672]; OSR2 [PMID 28628672]; OST4 [PMID 28628672]; OTUB2 [PMID 28628672]; OXCT1 [PMID 28628672]; P2RX2 [PMID 28628672]; P4HTM [PMID 28628672]; PABPC1 [PMID 28628672]; PABPC1L [PMID 28628672]; PABPC3 [PMID 28628672]; PACSIN2 [PMID 28628672]; PAICS [PMID 28628672]; PAIP1 [PMID 28628672]; PAIP2 [PMID 28628672]; PAIP2B [PMID 28628672]; PAK1IP1 [PMID 28628672]; PALD1 [PMID 28628672]; PALM2AKAP2 [PMID 28628672].
INS controls expression of PALMD [PMID 28628672]; PAMR1 [PMID 28628672]; PAPOLG [PMID 28628672]; PARD3 [PMID 28628672]; PARN [PMID 28628672]; PARP3 [PMID 28628672]; PARPBP [PMID 28628672]; PATL1 [PMID 28628672]; PAX7 [PMID 28628672]; PAXX [PMID 28628672]; PBX3 [PMID 28628672]; PCDHA11 [PMID 28628672]; PCDHGA12 [PMID 28628672]; PCDHGA2 [PMID 28628672]; PCDHGA3 [PMID 28628672]; PCK1 [PMID 28628672]; PCLAF [PMID 28628672]; PCOLCE [PMID 28628672]; PCSK9 [PMID 28628672]; PCYOX1 [PMID 28628672]; PDCD6IP [PMID 28628672]; PDCD7 [PMID 28628672]; PDCL [PMID 28628672]; PDE1A [PMID 28628672]; PDE4A [PMID 28628672].
INS controls expression of PDE4DIP [PMID 28628672]; PDE8B [PMID 28628672]; PDGFA [PMID 28628672]; PDGFD [PMID 28628672]; PDGFRA [PMID 28628672]; PDGFRL [PMID 28628672]; PDIA4 [PMID 28628672]; PDK1 [PMID 28628672]; PDK4 [PMID 28628672]; PDLIM1 [PMID 28628672]; PDPN [PMID 28628672]; PDXDC2P [PMID 28628672]; PDXK [PMID 28628672]; PDZD8 [PMID 28628672]; PDZRN3 [PMID 28628672]; PEA15 [PMID 28628672]; PEAR1 [PMID 28628672]; PER1 [PMID 28628672]; PER2 [PMID 28628672]; PES1 [PMID 28628672]; PEX11A [PMID 28628672]; PEX13 [PMID 28628672]; PFDN2 [PMID 28628672]; PFDN4 [PMID 28628672]; PFKP [PMID 28628672].
INS controls expression of PFN1 [PMID 28628672]; PFN1P2 [PMID 28628672]; PGAP3 [PMID 28628672]; PGBD3 [PMID 28628672]; PGGHG [PMID 28628672]; PGGT1B [PMID 28628672]; PHB1P11 [PMID 28628672]; PHC2 [PMID 28628672]; PHF1 [PMID 28628672]; PHF11 [PMID 28628672]; PHF19 [PMID 28628672]; PHF2 [PMID 28628672]; PHF20L1 [PMID 28628672]; PHF5A [PMID 28628672]; PHLDA2 [PMID 28628672]; PHLDB1 [PMID 28628672]; PHLDB3 [PMID 28628672]; PHLPP2 [PMID 28628672]; PHOSPHO2 [PMID 28628672]; PI4KA [PMID 28628672]; PI4KB [PMID 28628672]; PIAS1 [PMID 28628672]; PICALM [PMID 28628672]; PID1 [PMID 28628672]; PIEZO2 [PMID 28628672].
INS controls expression of PIGF [PMID 28628672]; PIGG [PMID 28628672]; PIGH [PMID 28628672]; PIGQ [PMID 28628672]; PIGS [PMID 28628672]; PIK3C2B [PMID 28628672]; PIK3C3 [PMID 28628672]; PIK3R1 [PMID 28628672]; PILRA [PMID 28628672]; PIR [PMID 28628672]; PITPNM1 [PMID 28628672]; PITRM1 [PMID 28628672]; PKD1 [PMID 28628672]; PKD1L2 [PMID 28628672]; PKD2L1 [PMID 28628672]; PKDCC [PMID 28628672]; PKM [PMID 28628672]; PLA2G2A [PMID 28628672]; PLA2G4C [PMID 28628672]; PLAAT3 [PMID 28628672]; PLAAT4 [PMID 28628672]; PLAGL1 [PMID 28628672]; PLAT [PMID 28628672]; PLAU [PMID 28628672]; PLBD2 [PMID 28628672].
INS controls expression of PLCB1 [PMID 28628672]; PLCD3 [PMID 28628672]; PLCH2 [PMID 28628672]; PLD3 [PMID 28628672]; PLEC [PMID 28628672]; PLEK2 [PMID 28628672]; PLEKHA1 [PMID 28628672]; PLEKHA5 [PMID 28628672]; PLEKHF1 [PMID 28628672]; PLEKHG4 [PMID 28628672]; PLIN1 [PMID 25932594, 27003841, 28437481, 28628672, 32473317]; PLIN2 [PMID 28628672]; PLIN3 [PMID 28628672]; PLIN5 [PMID 28628672]; PLK3 [PMID 28628672]; PLPP1 [PMID 28628672]; PLPP3 [PMID 28628672]; PLPP6 [PMID 28628672]; PLPPR2 [PMID 28628672]; PLSCR4 [PMID 28628672]; PLTP [PMID 28628672]; PLXNA1 [PMID 28628672]; PLXNA4 [PMID 28628672]; PLXNB1 [PMID 28628672]; PMEL [PMID 28628672].
INS controls expression of PMP22 [PMID 28628672]; PMPCA [PMID 28628672]; PMS1 [PMID 28628672]; PMS2P5 [PMID 28628672]; PMS2P9 [PMID 28628672]; PNPLA2 [PMID 28628672]; PNPLA3 [PMID 28628672]; PNRC2 [PMID 28628672]; PODN [PMID 28628672]; PODXL [PMID 28628672]; POFUT2 [PMID 28628672]; POGLUT1 [PMID 28628672]; POGLUT2 [PMID 28628672]; POGZ [PMID 28628672]; POLA1 [PMID 28628672]; POLD1 [PMID 28628672]; POLD3 [PMID 28628672]; POLH [PMID 28628672]; POLR2I [PMID 28628672]; POLR2J2 [PMID 28628672]; POLR3GL [PMID 28628672]; POLR3H [PMID 28628672]; POM121 [PMID 28628672]; POM121L8P [PMID 28628672]; POMGNT2 [PMID 28628672].
INS controls expression of POP1 [PMID 28628672]; POTEF [PMID 28628672]; POU2F1 [PMID 28628672]; POU5F1 [PMID 28628672]; PPARA [PMID 31016361, 32613381, 33476690]; PPARD [PMID 32613381, 33476690]; PPARG [PMID 17290005, 20206132, 22298784, 25932594, 26200599, 27003841 and 13 more]; PPARGC1A [PMID 28628672, 31596606, 33476690]; PPFIBP1 [PMID 28628672]; PPIA [PMID 28628672]; PPIAL4A [PMID 28628672]; PPIC [PMID 28628672]; PPIEL [PMID 28628672]; PPIP5K1 [PMID 28628672]; PPM1B [PMID 28628672]; PPM1D [PMID 28628672]; PPM1M [PMID 28628672]; PPP1CA [PMID 28628672]; PPP1CB [PMID 28628672]; PPP1R13L [PMID 28628672]; PPP1R14B [PMID 28628672]; PPP1R15A [PMID 28628672]; PPP1R18 [PMID 28628672]; PPP1R1A [PMID 28628672]; PPP1R1C [PMID 28628672].
INS controls expression of PPP1R2 [PMID 28628672]; PPP1R3B [PMID 28628672]; PPP1R3F [PMID 28628672]; PPP1R9B [PMID 28628672]; PPP3CA [PMID 28628672]; PPP3R1 [PMID 28628672]; PPT2 [PMID 28628672]; PPY [PMID 28628672]; PRDM11 [PMID 28628672]; PRDM2 [PMID 28628672]; PRDM4 [PMID 28628672]; PRDX2 [PMID 28628672]; PRDX3 [PMID 28628672]; PREB [PMID 28628672]; PREX1 [PMID 28628672]; PRICKLE2 [PMID 28628672]; PRIM2 [PMID 28628672]; PRINS [PMID 28628672]; PRKACG [PMID 28628672]; PRKAG1 [PMID 28628672]; PRKAG2 [PMID 28628672]; PRKAR2B [PMID 28628672]; PRKCB; PRKDC [PMID 28628672]; PRKG1 [PMID 28628672].
INS controls expression of PRKY [PMID 28628672]; PRMT1 [PMID 28628672]; PRMT2 [PMID 28628672]; PRMT3 [PMID 28628672]; PROCR [PMID 28628672]; PRPF38B [PMID 28628672]; PRPF40B [PMID 28628672]; PRPF8 [PMID 28628672]; PRPS1L1 [PMID 28628672]; PRPSAP1 [PMID 28628672]; PRPSAP2 [PMID 28628672]; PRR7 [PMID 28628672]; PRRC1 [PMID 28628672]; PRRC2B [PMID 28628672]; PRRC2C [PMID 28628672]; PRRG1 [PMID 28628672]; PRRG3 [PMID 28628672]; PRRX2 [PMID 28628672]; PRSS12 [PMID 28628672]; PRUNE2 [PMID 28628672]; PRXL2A [PMID 28628672]; PSG8 [PMID 28628672]; PSKH1 [PMID 28628672]; PSMA1 [PMID 28628672]; PSMA2 [PMID 28628672].
INS controls expression of PSMB1 [PMID 28628672]; PSMD2 [PMID 28628672]; PSMD7 [PMID 28628672]; PSMG2 [PMID 28628672]; PSMG3-AS1 [PMID 28628672]; PTBP2 [PMID 28628672]; PTBP3 [PMID 28628672]; PTCH1 [PMID 28628672]; PTEN [PMID 28628672]; PTGER2 [PMID 28628672]; PTGIR [PMID 28628672]; PTGS1 [PMID 28628672]; PTH1R [PMID 28628672]; PTMA [PMID 28628672]; PTP4A1 [PMID 28628672]; PTPMT1 [PMID 28628672]; PTPN1 [PMID 8244979]; PTPN14 [PMID 28628672]; PTPN18 [PMID 28628672]; PTPRF [PMID 28628672]; PUM2 [PMID 28628672]; PUM3 [PMID 28628672]; PUS7 [PMID 28628672]; PWWP2A [PMID 28628672]; PXMP4 [PMID 28628672].
INS controls expression of PXYLP1 [PMID 28628672]; PYGO2 [PMID 28628672]; R3HDM2 [PMID 28628672]; RAB18 [PMID 28628672]; RAB29 [PMID 28628672]; RAB3B [PMID 28628672]; RAB40B [PMID 28628672]; RAB4B [PMID 28628672]; RAB5B [PMID 28628672]; RAB6A [PMID 28628672]; RAB7B [PMID 28628672]; RABL2A [PMID 28628672]; RACGAP1 [PMID 28628672]; RACK1 [PMID 28628672]; RAD21 [PMID 28628672]; RAD51-AS1 [PMID 28628672]; RAD52 [PMID 28628672]; RAD54B [PMID 28628672]; RAD54L2 [PMID 28628672]; RAI1 [PMID 28628672]; RAI2 [PMID 28628672]; RALA [PMID 28628672]; RALBP1 [PMID 28628672]; RAMP1 [PMID 28628672]; RAN [PMID 28628672].
INS controls expression of RARA [PMID 28628672]; RARRES1 [PMID 28628672]; RASA1 [PMID 28628672]; RASAL1 [PMID 28628672]; RASD1 [PMID 28628672]; RASGRP2 [PMID 28628672]; RASGRP4 [PMID 28628672]; RASL10B [PMID 28628672]; RASL11A [PMID 28628672]; RASSF1 [PMID 28628672]; RASSF4 [PMID 28628672]; RBBP4 [PMID 28628672]; RBCK1 [PMID 28628672]; RBFA [PMID 28628672]; RBFOX2 [PMID 28628672]; RBM17 [PMID 28628672]; RBM25 [PMID 28628672]; RBM3 [PMID 28628672]; RBM39 [PMID 28628672]; RBM45 [PMID 28628672]; RBM4B [PMID 28628672]; RBM6 [PMID 28628672]; RBP4 [PMID 28628672]; RBPMS [PMID 28628672]; RC3H1 [PMID 28628672].
INS controls expression of RCBTB2 [PMID 28628672]; RCOR3 [PMID 28628672]; RDH13 [PMID 28628672]; RDH14 [PMID 28628672]; RDH5 [PMID 28628672]; RECK [PMID 28628672]; REEP5 [PMID 28628672]; RELA [PMID 32613381]; RELL1 [PMID 28628672]; RENBP [PMID 28628672]; RERE [PMID 28628672]; RERG [PMID 28628672]; RETNLB [PMID 28628672]; RETREG1 [PMID 28628672]; RETSAT [PMID 28628672]; REV3L [PMID 28628672]; REX1BD [PMID 28628672]; RFESD [PMID 28628672]; RFFL [PMID 28628672]; RFK [PMID 28628672]; RFNG [PMID 28628672]; RFT1 [PMID 28628672]; RFX5 [PMID 28628672]; RGCC [PMID 28628672]; RGMA [PMID 28628672].
INS controls expression of RGPD6 [PMID 28628672]; RHBDF1 [PMID 28628672]; RHBDF2 [PMID 28628672]; RHOA [PMID 28628672]; RHOC [PMID 28628672]; RHOV [PMID 28628672]; RIC8A [PMID 28628672]; RILPL1 [PMID 28628672]; RIMBP3 [PMID 28628672]; RIOK2 [PMID 28628672]; RIOX1 [PMID 28628672]; RMDN1 [PMID 28628672]; RMDN2 [PMID 28628672]; RMI1 [PMID 28628672]; RNASEH1 [PMID 28628672]; RNF114 [PMID 28628672]; RNF115 [PMID 28628672]; RNF13 [PMID 28628672]; RNF130 [PMID 28628672]; RNF145 [PMID 28628672]; RNF150 [PMID 28628672]; RNF167 [PMID 28628672]; RNF170 [PMID 28628672]; RNF185 [PMID 28628672]; RNF215 [PMID 28628672].
INS controls expression of RNF220 [PMID 28628672]; RNF24 [PMID 28628672]; RNF26 [PMID 28628672]; RNF31 [PMID 28628672]; RNH1 [PMID 28628672]; RNLS [PMID 28628672]; ROCK2 [PMID 28628672]; ROGDI [PMID 28628672]; ROM1 [PMID 28628672]; ROMO1 [PMID 28628672]; ROR1 [PMID 28628672]; RPA2 [PMID 28628672]; RPF2 [PMID 28628672]; RPH3AL [PMID 28628672]; RPIA [PMID 28628672]; RPL10A [PMID 28628672]; RPL13 [PMID 28628672]; RPL13A [PMID 28628672]; RPL15P11 [PMID 28628672]; RPL17 [PMID 28628672]; RPL17P33 [PMID 28628672]; RPL17P50 [PMID 28628672]; RPL19 [PMID 28628672]; RPL21 [PMID 28628672]; RPL21P62 [PMID 28628672].
INS controls expression of RPL22L1 [PMID 28628672]; RPL23AP32 [PMID 28628672]; RPL26L1 [PMID 28628672]; RPL26P11 [PMID 28628672]; RPL32 [PMID 28628672]; RPL36A [PMID 28628672]; RPL7AP36 [PMID 28628672]; RPLP0 [PMID 28628672]; RPLP2 [PMID 28628672]; RPN1 [PMID 28628672]; RPP25L [PMID 28628672]; RPRD1B [PMID 28628672]; RPS10 [PMID 28628672]; RPS14 [PMID 28628672]; RPS17 [PMID 28628672]; RPS18 [PMID 28628672]; RPS2 [PMID 28628672]; RPS21 [PMID 28628672]; RPS27 [PMID 28628672]; RPS27AP17 [PMID 28628672]; RPS2P18 [PMID 28628672]; RPS2P28 [PMID 28628672]; RPS2P32 [PMID 28628672]; RPS3 [PMID 28628672]; RPS3P6 [PMID 28628672].
INS controls expression of RPS6 [PMID 28628672]; RPS6KA4 [PMID 28628672]; RPS6KB1 [PMID 28984034]; RPS7P5 [PMID 28628672]; RPS8 [PMID 28628672]; RPSA [PMID 28628672]; RPSAP30 [PMID 28628672]; RPSAP47 [PMID 28628672]; RPSAP52 [PMID 28628672]; RPTOR [PMID 28628672]; RRAGC [PMID 28628672]; RRAS [PMID 28628672]; RRBP1 [PMID 28628672]; RRP12 [PMID 28628672]; RRS1 [PMID 28628672]; RSL1D1 [PMID 28628672]; RSL24D1 [PMID 28628672]; RSPH1 [PMID 28628672]; RSRC2 [PMID 28628672]; RSU1 [PMID 28628672]; RTCB [PMID 28628672]; RTL8A [PMID 28628672]; RTN2 [PMID 28628672]; RTN4RL1 [PMID 28628672]; RUNDC3A [PMID 28628672].
INS controls expression of RUSC1 [PMID 28628672]; RWDD3 [PMID 28628672]; RWDD4 [PMID 28628672]; RXRA [PMID 28628672]; RXYLT1 [PMID 28628672]; S100B [PMID 28628672]; SAA1 [PMID 28628672]; SAC3D1 [PMID 28628672]; SACM1L [PMID 28628672]; SACS [PMID 28628672]; SALL2 [PMID 28628672]; SAMD14 [PMID 28628672]; SAMD9 [PMID 28628672]; SAMHD1 [PMID 28628672]; SAP18 [PMID 28628672]; SAP30 [PMID 28628672]; SAP30L [PMID 28628672]; SAR1A [PMID 28628672]; SAR1B [PMID 28628672]; SAT1 [PMID 28628672]; SAT2 [PMID 28628672]; SBSPON [PMID 28628672]; SCAF1 [PMID 28628672]; SCAMP4 [PMID 28628672]; SCAND2P [PMID 28628672].
INS controls expression of SCARA3 [PMID 28628672]; SCARA5 [PMID 28628672]; SCARNA17 [PMID 28628672]; SCD [PMID 32613381]; SCFD2 [PMID 28628672]; SCGN [PMID 28628672]; SCMH1 [PMID 28628672]; SCML1 [PMID 28628672]; SCN8A [PMID 28628672]; SCOC [PMID 28628672]; SCRIB [PMID 28628672]; SCRN2 [PMID 28628672]; SCUBE2 [PMID 28628672]; SCUBE3 [PMID 28628672]; SCYL1 [PMID 28628672]; SDAD1 [PMID 28628672]; SDC4 [PMID 28628672]; SDF2 [PMID 28628672]; SDF2L1 [PMID 28628672]; SDHA [PMID 28628672]; SDHAF1 [PMID 28628672]; SDHAF3 [PMID 28628672]; SDHD [PMID 28628672]; SEC11B [PMID 28628672]; SEC11C [PMID 28628672].
INS controls expression of SEC16A [PMID 28628672]; SEC16B [PMID 28628672]; SEC22B [PMID 28628672]; SEC23B [PMID 28628672]; SEC63 [PMID 28628672]; SECISBP2L [PMID 28628672]; SELENBP1 [PMID 28628672]; SELENON [PMID 28628672]; SELENOP [PMID 28628672]; SELENOW [PMID 28628672]; SEM1 [PMID 28628672]; SEMA3B [PMID 28628672]; SEMA3G [PMID 28628672]; SEMA4F [PMID 28628672]; SEMA4G [PMID 28628672]; SEMA7A [PMID 28628672]; SEPSECS [PMID 28628672]; SEPTIN9 [PMID 28628672]; SERINC1 [PMID 28628672]; SERINC2 [PMID 28628672]; SERINC3 [PMID 28628672]; SERPINA3 [PMID 28628672]; SERPINA6 [PMID 28628672]; SERPINE1 [PMID 11292061, 28628672]; SERPINE2 [PMID 28628672].
INS controls expression of SERPINF1 [PMID 28628672]; SERPING1 [PMID 28628672]; SERTAD1 [PMID 28628672]; SERTAD3 [PMID 28628672]; SET [PMID 28628672]; SETD1B [PMID 28628672]; SETD2 [PMID 28628672]; SETD3 [PMID 28628672]; SETD4 [PMID 28628672]; SETD5 [PMID 28628672]; SF1 [PMID 28628672]; SFI1 [PMID 28628672]; SFMBT1 [PMID 28628672]; SFRP2 [PMID 28628672]; SFSWAP [PMID 28628672]; SFT2D2 [PMID 28628672]; SGMS1 [PMID 28628672]; SGMS2 [PMID 28628672]; SGSM2 [PMID 28628672]; SH2B3 [PMID 28628672]; SH2D4A [PMID 28628672]; SH3BGRL [PMID 28628672]; SH3BP5 [PMID 28628672]; SH3D19 [PMID 28628672]; SH3KBP1 [PMID 28628672].
INS controls expression of SH3PXD2A [PMID 28628672]; SHC1 [PMID 28628672]; SHC3 [PMID 28628672]; SHCBP1 [PMID 28628672]; SHLD2 [PMID 28628672]; SHMT1 [PMID 28628672]; SHPRH [PMID 28628672]; SIDT2 [PMID 28628672]; SIN3A [PMID 28628672]; SIRT1 [PMID 25982963, 26435214]; SIRT4 [PMID 28628672]; SIX1 [PMID 28628672]; SKA2 [PMID 28628672]; SKI [PMID 28628672]; SKIC2 [PMID 28628672]; SKIC8 [PMID 28628672]; SKP1 [PMID 28628672]; SLC16A12 [PMID 28628672]; SLC16A13 [PMID 28628672]; SLC20A1 [PMID 28628672]; SLC23A2 [PMID 28628672]; SLC25A1 [PMID 28628672]; SLC25A10 [PMID 28628672]; SLC25A18 [PMID 28628672]; SLC25A22 [PMID 28628672].
INS controls expression of SLC25A36 [PMID 28628672]; SLC25A5P7 [PMID 28628672]; SLC26A6 [PMID 28628672]; SLC27A3 [PMID 28628672]; SLC29A3 [PMID 28628672]; SLC2A1; SLC2A14 [PMID 28628672]; SLC2A2; SLC2A3 [PMID 28951307]; SLC2A4 [PMID 26200599, 31596606, 33836827]; SLC2A4RG [PMID 28628672]; SLC2A5 [PMID 28628672]; SLC35A2 [PMID 28628672]; SLC35C1 [PMID 28628672]; SLC35E1 [PMID 28628672]; SLC35E2B [PMID 28628672]; SLC35E4 [PMID 28628672]; SLC35F2 [PMID 28628672]; SLC38A1 [PMID 28628672]; SLC38A2 [PMID 28628672]; SLC38A5 [PMID 28628672]; SLC38A7 [PMID 28628672]; SLC39A11 [PMID 28628672]; SLC3A2 [PMID 28628672]; SLC40A1 [PMID 28628672].
INS controls expression of SLC41A3 [PMID 28628672]; SLC43A2 [PMID 28628672]; SLC44A1 [PMID 28628672]; SLC46A3 [PMID 28628672]; SLC48A1 [PMID 28628672]; SLC4A7 [PMID 28628672]; SLC66A3 [PMID 28628672]; SLC6A17 [PMID 28628672]; SLC7A5 [PMID 28628672]; SLC7A6 [PMID 28628672]; SLC7A8 [PMID 28628672]; SLIT3 [PMID 28628672]; SLTM [PMID 28628672]; SLX1A [PMID 28628672]; SLX4 [PMID 28628672]; SMAD1 [PMID 28628672]; SMARCA1 [PMID 28628672]; SMARCA2 [PMID 28628672]; SMARCD1 [PMID 28628672]; SMCR8 [PMID 28628672]; SMG1 [PMID 28628672]; SMG5 [PMID 28628672]; SMIM11 [PMID 28628672]; SMIM14 [PMID 28628672]; SMIM3 [PMID 28628672].
INS controls expression of SMIM30 [PMID 28628672]; SMIM7 [PMID 28628672]; SMOC1 [PMID 28628672]; SMOC2 [PMID 28628672]; SMPD1 [PMID 28628672]; SMS [PMID 28628672]; SMYD3 [PMID 28628672]; SMYD4 [PMID 28628672]; SNAI2 [PMID 28628672]; SNAI3-AS1 [PMID 28628672]; SNAPC3 [PMID 28628672]; SNAPC4 [PMID 28628672]; SNAPC5 [PMID 28628672]; SNHG1 [PMID 28628672]; SNHG7 [PMID 28628672]; SNIP1 [PMID 28628672]; SNRNP40 [PMID 28628672]; SNRPB2 [PMID 28628672]; SNRPD1 [PMID 28628672]; SNRPE [PMID 28628672]; SNRPF [PMID 28628672]; SNRPG [PMID 28628672]; SNRPGP10 [PMID 28628672]; SNRPN [PMID 28628672]; SNURF [PMID 28628672].
INS controls expression of SNX12 [PMID 28628672]; SNX15 [PMID 28628672]; SNX2 [PMID 28628672]; SNX27 [PMID 28628672]; SOBP [PMID 28628672]; SOCS5 [PMID 28628672]; SORBS1 [PMID 28628672]; SORD [PMID 28628672]; SORT1 [PMID 28628672]; SOX13 [PMID 28628672]; SOX3 [PMID 28628672]; SOX4 [PMID 28628672]; SP100 [PMID 28628672]; SP7 [PMID 25932594, 32473317]; SPAG4 [PMID 28628672]; SPARCL1 [PMID 28628672]; SPATA13 [PMID 28628672]; SPATA18 [PMID 28628672]; SPATA2 [PMID 28628672]; SPCS1 [PMID 28628672]; SPDYE21 [PMID 28628672]; SPEM2 [PMID 28628672]; SPG7 [PMID 28628672]; SPIN1 [PMID 28628672]; SPMIP6 [PMID 28628672].
INS controls expression of SPNS1 [PMID 28628672]; SPOCD1 [PMID 28628672]; SPOCK1 [PMID 28628672]; SPON1 [PMID 28628672]; SPPL3 [PMID 28628672]; SPRY1 [PMID 28628672]; SPRY4 [PMID 28628672]; SPTAN1 [PMID 28628672]; SPTY2D1 [PMID 28628672]; SQLE [PMID 28628672]; SQSTM1 [PMID 28628672]; SREBF1 [PMID 19724016, 24648896, 25932594, 26200599, 27003841, 30721698 and 2 more]; SRP72 [PMID 28628672]; SRP9 [PMID 28628672]; SRPRA [PMID 28628672]; SRPX [PMID 28628672]; SRPX2 [PMID 28628672]; SRRM2 [PMID 28628672]; SRRM3 [PMID 28628672]; SRSF11 [PMID 28628672]; SRSF5 [PMID 28628672]; SRXN1 [PMID 28628672]; SS18L1 [PMID 28628672]; SS18L2 [PMID 28628672]; SSB [PMID 28628672].
INS controls expression of SSBP2 [PMID 28628672]; SSBP3 [PMID 28628672]; SSH3 [PMID 28628672]; SSPN [PMID 28628672]; SSTR1 [PMID 28628672]; SSU72 [PMID 28628672]; ST20-AS1 [PMID 28628672]; ST3GAL4 [PMID 28628672]; ST6GALNAC4 [PMID 28628672]; ST6GALNAC6 [PMID 28628672]; STAG3 [PMID 28628672]; STAG3L1 [PMID 28628672]; STAG3L2 [PMID 28628672]; STAR [PMID 28628672]; STARD5 [PMID 28628672]; STARD7 [PMID 28628672]; STAT1 [PMID 31596606]; STAT3 [PMID 28628672]; STAU1 [PMID 28628672]; STAU2 [PMID 28628672]; STEAP3 [PMID 28628672]; STEEP1 [PMID 28628672]; STIM1 [PMID 28628672]; STIM2 [PMID 28628672]; STING1 [PMID 28628672].
INS controls expression of STIP1 [PMID 28628672]; STK17B [PMID 28628672]; STK38 [PMID 28628672]; STMN2 [PMID 28628672]; STN1 [PMID 28628672]; STOML1 [PMID 28628672]; STT3A [PMID 28628672]; STX12 [PMID 28628672]; STX4 [PMID 28628672]; STX6 [PMID 28628672]; STX8 [PMID 28628672]; STXBP4 [PMID 28628672]; STXBP5L [PMID 28628672]; STYX [PMID 28628672]; SUB1 [PMID 28628672]; SUGP2 [PMID 28628672]; SULF1 [PMID 28628672]; SULF2 [PMID 28628672]; SUMF1 [PMID 28628672]; SUMO1P3 [PMID 28628672]; SUMO2 [PMID 28628672]; SUN2 [PMID 28628672]; SUPV3L1 [PMID 28628672]; SURF4 [PMID 28628672]; SUZ12 [PMID 28628672].
INS controls expression of SVBP [PMID 28628672]; SVEP1 [PMID 28628672]; SYCP1 [PMID 28628672]; SYNC [PMID 28628672]; SYNE1 [PMID 28628672]; SYNJ2 [PMID 28628672]; SYNM [PMID 28628672]; SYNPO [PMID 28628672]; SYTL2 [PMID 28628672]; SZRD1 [PMID 28628672]; TACC1 [PMID 28628672]; TACO1 [PMID 28628672]; TAF11 [PMID 28628672]; TAF12 [PMID 28628672]; TAF13 [PMID 28628672]; TAFA2 [PMID 28628672]; TAOK1 [PMID 28628672]; TAOK2 [PMID 28628672]; TAPBPL [PMID 28628672]; TARBP2 [PMID 28628672]; TAS2R31 [PMID 28628672]; TATDN2 [PMID 28628672]; TAX1BP3 [PMID 28628672]; TBC1D13 [PMID 28628672]; TBC1D17 [PMID 28628672].
INS controls expression of TBC1D22B [PMID 28628672]; TBC1D2B [PMID 28628672]; TBC1D5 [PMID 28628672]; TBC1D9 [PMID 28628672]; TBC1D9B [PMID 28628672]; TBCC [PMID 28628672]; TBCD [PMID 28628672]; TBCEL [PMID 28628672]; TBL1Y [PMID 28628672]; TBX18 [PMID 28628672]; TBX19 [PMID 28628672]; TBX3 [PMID 28628672]; TCEA2 [PMID 28628672]; TCEAL8 [PMID 28628672]; TCF25 [PMID 28628672]; TCF7 [PMID 28628672]; TCF7L1 [PMID 28628672]; TCP11L2 [PMID 28628672]; TEAD1 [PMID 28628672]; TEK [PMID 28628672]; TENT5B [PMID 28628672]; TERF1 [PMID 28628672]; TESK1 [PMID 28628672]; TEX10 [PMID 28628672]; TF [PMID 28628672].
INS controls expression of TFCP2 [PMID 28628672]; TFE3 [PMID 28628672]; TFPI2 [PMID 28628672]; TGFB1 [PMID 33476690]; TGFB3 [PMID 28628672]; TGFBR2 [PMID 28628672]; TH [PMID 26364587]; THAP1 [PMID 28628672]; THAP11 [PMID 28628672]; THAP3 [PMID 28628672]; THAP7-AS1 [PMID 28628672]; THBS3 [PMID 28628672]; THOC2 [PMID 28628672]; THOC5 [PMID 28628672]; THOC7 [PMID 28628672]; THOP1 [PMID 28628672]; THRA [PMID 28628672]; THRSP [PMID 28628672]; THYN1 [PMID 28628672]; TIA1 [PMID 28628672]; TICAM1 [PMID 28628672]; TICAM2 [PMID 28628672]; TIGD2 [PMID 28628672]; TIGD6 [PMID 28628672]; TIMM22 [PMID 28628672].